superpathway of L-lysine, L-threonine and L-methionine biosynthesis II

Source: MetaCyc pathway diagram

Identifier: PWY-724

Processes:
1. asp + ATP => ADP + L-aspartyl-4-phosphate
   catalysed by: aspartokinase (aspartokinase α subunit, aspartokinase β subunit); LysC; aspartate kinase II (aspartate kinase II α subunit, aspartate kinase II β subunit) (needs or is activated by ammonium, K+) (inhibited by lys); aspartate kinase (needs or is activated by Mg2+) (inhibited by thr); YclM (needs or is activated by thr) (inhibited by lys); MetL; LysC (inhibited by leu, S-(2-aminoethyl)-L-cysteine, lys); ThrA (needs or is activated by L-homoserine) (inhibited by lys, thr); AT3G02020
2. L-aspartyl-4-phosphate + H+ + NADPH <=> L-aspartate-semialdehyde + phosphate + NADP+
   catalysed by: Asd; Asd (inhibited by iodoacetate, p-hydroxymercuribenzoate, 5,5'-dithio-bis-2-nitrobenzoate, L-2-amino-4-oxo-5-chloropentanoate, ammonium, L-cystine, glutathione, N-ethylmaleimide, K+, tris, Na+, borate); aspartate semialdehyde dehydrogenase; Asd (inhibited by formaldehyde)
3. NAD(P)H + H+ + L-aspartate-semialdehyde => L-homoserine + NAD(P)+
   catalysed by: ThrA (needs or is activated by K+, ATP) (inhibited by L-2-amino-4-oxo-5-chloropentanoate, thr); MetL
4. L-homoserine + ATP => O-phospho-L-homoserine + H+ + ADP
   catalysed by: Hsk [chloroplast]; ThrB (needs or is activated by Mg2+) (inhibited by thr); ThrB (needs or is activated by Mg2+, K+) (inhibited by lys, L-homoserine, cys, L-homocysteine, 2-chloro-L-alanine, 2-aminobutanoate, thr)
5. cys + O-phospho-L-homoserine => phosphate + L-cystathionine
   catalysed by: CGS1 (needs or is activated by PLP [chloroplast]) (inhibited by N-propargylglycine [chloroplast], met [chloroplast])
6. L-cystathionine => 2-aminoprop-2-enoate + L-homocysteine
   catalysed by: L-cystathione β-lyase / β L-selenocystathionase
7. 2-aminoprop-2-enoate => 2-iminopropanoate
8. H2O + 2-iminopropanoate => pyruvate + ammonium
   catalysed by: RidA
9. pyruvate + L-aspartate-semialdehyde => H+ + H2O + (2S,4S)-4-hydroxy-2,3,4,5-tetrahydrodipicolinate
   catalysed by: DapA; DapA (inhibited by dipicolinate, 3-bromopyruvate, S-(2-aminoethyl)-L-cysteine, succinate semialdehyde, lys, 2-oxopimelate, hydroxypyruvate); 4-hydroxy-tetrahydrodipicolinate synthase [plastid] (inhibited by lys [plastid])
10. H+ + NAD(P)H + (2S,4S)-4-hydroxy-2,3,4,5-tetrahydrodipicolinate => NAD(P)+ + (S)-2,3,4,5-tetrahydrodipicolinate + H2O
   catalysed by: DapB; DapB (needs or is activated by FMN) (inhibited by Cu2+, Cd2+, dipicolinate, Fe3+, o-phenanthroline); 4-hydroxy-tetrahydrodipicolinate reductase (inhibited by NADP+, dipicolinate)
11. (S)-2,3,4,5-tetrahydrodipicolinate + H2O + H+ + glu => L,L-diaminopimelate + 2-oxoglutarate
   catalysed by: DapL; AT4G33680 [chloroplast stroma]
12. L,L-diaminopimelate <=> meso-diaminopimelate
   catalysed by: DapF (inhibited by (2S,3R,6S)-3-fluoro-2,6-diaminopimelate, (2S,3S,6S)-3-fluoro-2,6-diaminopimelate, (2R,3R,6S)-3-fluoro-2,6-diaminopimelate, 3-chlorodiaminopimelate, 4-methylene diaminopimelate, N-amino DAP, N-hydroxy DAP, a lanthionine isomer, (2S,3R,6S)-2,6-diamino-3-hydroxydiaminopimelate, (2R,3S,6S)-2,6-diamino-3-hydroxy-diaminopimelate, 2-(4-amino-4-carboxybutyl)aziridine-2-carboxylate, (2R,3S,6S)-3-fluoro-2,6-diaminopimelate); DapF; diaminopimelate epimerase (needs or is activated by 2,3-dimercaptopropan-1-ol); diaminopimelate epimerase
13. meso-diaminopimelate + H+ => CO2 + lys
   catalysed by: LysA (needs or is activated by PLP, 2,3-dimercaptopropan-1-ol) (inhibited by 1,2-diaminopropanoate, alpha-aminopimelate, glu, L-cystine, penicillamine, lys); diaminopimelate decarboxylase; LysA (needs or is activated by PLP) (inhibited by lys)
14. 5-methyltetrahydropteroyl tri-L-glutamate + L-homocysteine <=> met + tetrahydropteroyl tri-L-glutamate
   catalysed by: methionine synthase; homocysteine methyltransferase; MetE; MetE (inhibited by EDTA, phosphate); MetE [extracellular region] (needs or is activated by Zn2+ [extracellular region]) (inhibited by EDTA [extracellular region], 5-methyl-tetrahydropteroyl-α-glutamylglutamate [extracellular region], pteroyl-γ-glutamyl-γ-glutamylglutamate [extracellular region], tetrahydropteroyl-α-glutamylglutamate [extracellular region])
15. H2O + O-phospho-L-homoserine => phosphate + thr
   catalysed by: ThrC; ThrC (needs or is activated by PLP) (inhibited by 4-phosphooxy-L-threonine)
